Type VII RTKs: Neurotrophin receptor/Trk family
Organism: Homo sapiens
Source: scConnect, family

Members (3):
NTRK1, NTRK2, NTRK3